2-Oxo-glutaric acid + beta-Alanine = L-Glutamic acid + Malonate semialdehyde ( Alanine,Aspartic acid and Asparagine metabolism )

Organism: Homo sapiens
Source: INOH (Pathway Commons 12) MI0020238

Steps:

Step 1: Transference
Inputs: beta-Alanine + 2-Oxo-glutaric acid
Outputs: L-Glutamic acid + Malonate semialdehyde
Reversible.
Compartment: cell
Enzyme or catalyst: ABAT

Participating genes (1): ABAT